Nceh1 (MGI:MGI:2443191)
GO-CAM causal activity model. Organism: Mus musculus.

Annotated activities:
- Nceh1 acts causally upstream of or within xenobiotic metabolic process (occurs in brain) [mutant phenotype: PMID 15840715]
- Nceh1 acts causally upstream of or within protein dephosphorylation (occurs in brain) [direct assay: PMID 15840715]
- Nceh1 has phosphate ion binding [direct assay: PMID 15840715]
- Nceh1 has serine hydrolase activity; occurs in brain [direct assay: PMID 15840715]
Other statements:
- Nceh1 (located in membrane (part of brain)) [direct assay: PMID 15840715]